Reaction: (E)-caffeoyl-CoA (MNXM1369521) + 3 H(+) (MNXM1) + isocitrate(3-) (MNXM89661) = CoA (MNXM727276) + 2-caffeoylisocitric acid (MNXM735957)
Mass and charge balanced.
Compounds:
- (E)-caffeoyl-CoA (MNXM1369521; chebi:87136), C30H38N7O19P3S, charge -4, SMILES CC(C)(COP(=O)([O-])OP(=O)([O-])OC[C@H]1O[C@@H](N2C=NC3=C2N=CN=C3N)[C@H](O)[C@@H]1OP(=O)([O-])[O-])[C@@H](O)C(=O)NCCC(=O)NCCSC(=O)/C=C/C1=CC=C(O)C(O)=C1
- H(+) (MNXM1; mnx:PROTON), H, charge 1, SMILES [H+]
- isocitrate(3-) (MNXM89661; chebi:16087), C6H5O7, charge -3, SMILES O=C([O-])CC(C(=O)[O-])C(O)C(=O)[O-]
- CoA (MNXM727276; chebi:57287), C21H32N7O16P3S, charge -4, SMILES CC(C)(COP(=O)([O-])OP(=O)([O-])OC[C@H]1O[C@@H](N2C=NC3=C2N=CN=C3N)[C@H](O)[C@@H]1OP(=O)([O-])[O-])[C@@H](O)C(=O)NCCC(=O)NCCS
- 2-caffeoylisocitric acid (MNXM735957; chebi:16166), C15H14O10, charge 0, SMILES O=C(O)CC(C(=O)O)C(OC(=O)/C=C\C1=CC(O)=C(O)C=C1)C(=O)O

The same reaction in each source database:
- ModelSEED: Isocitrate + Caffeoyl-CoA = CoA + 2-Caffeoylisocitrate

Names: Caffeoyl-CoA:isocitrate 3-O-(3,4-dihydroxycinnamoyl)transferase; R01946; isocitrate O-dihydroxycinnamoyltransferase
EC numbers: 2.3.1.126 (isocitrate O-dihydroxycinnamoyltransferase)
Source identifiers: ModelSEED rxn01430
MetaNetX MNXR192095
